A logical model


Species
- Hh: levels 0-1; fixed
- Patched: symbol Ptc; levels 0-1. ﻿Hidalgo, A. and Ingham, P. (1990). Cell patterning in the Drosophila segment: spatial regulation of the segment polarity gene patched. Development 110, 291-301   In the embryo, the distribution of Hh is regulated by the receptor Patched (Ptc).  In the absence of Hh binding, Ptc suppresses the function of Smoothened (Smo) (Taipale et al., 2002).  ﻿Although Ptc represses gsb expression in row 4 cells, this regulatory interaction is absent in row 5 cells and both genes are expressed.  ﻿Although Ptc represses gsbexpression in row 4 cells, this regulatory interaction is absent in row 5 cells and b
- Smo: levels 0-1
- Pka: levels 0-1
- Ci: symbol Ci_act; levels 0-1. Cubitus interruptus (Ci) is the downstream transcription factor of Hh signalling (Hosono et al., 2003).  Ci exists in an activatory and an inhbitory forms.  Th node Ci here represents the activatory form. Hh signalling prmotes promotes the development of VM and FB via Ci (Azpiazu et al., 1996 ; Reichmann et al.,1998).
- Ci: symbol Ci_rep; levels 0-1. Cubitus interruptus (Ci) is the downstream transcription factor of Hh signalling (Hosono et al., 2003).  Ci exists in an activatory and an inhbitory forms.  Th node Ci here represents the activatory form. Hh signalling prmotes promotes the development of VM and FB via Ci (Azpiazu et al., 1996 ; Reichmann et al.,1998).
- Wg: levels 0-1; fixed
- Fz: levels 0-1
- Arm: levels 0-1
- Pan: levels 0-1
- Epidermal growth factor receptor: symbol Egfr; levels 0-1; fixed. DER (Drosophila Epidermal growth factor Receptor homolog), has been shown to fulfill multiple roles during  development. In the embryo, it plays a role in the establishment of ventral ectodermal fates and differentiation of the midline glial cells (Raz and Shilo, 1991, 1992), Malpighian tubule development (Baumann and Skaer, 1993), germ-band retraction, and head development (Schejter and Shilo, 1989; Clifford and Schiipbach 1990).  During imaginal disc development, DER was shown to be essential for the proliferation of disc cells (Clifford and  Schfpbach, 1990), vein and bristle formation in t
- Rolled or MAPK, dpERK: symbol Rl; levels 0-1. Rolled (RL) is essential to the proper functioning of the RAS signalling pathway. After phosphorylation by  DSOR1 and translocation in the nucleus, RL phosphorylates PNT, enabling it to activate pathway target genes.   Cells with a loss of function in rolled, as expected, produce the same cell-death phenotype as seen in an EGF loss of function [43]
- Pointed: symbol Pnt; levels 0-1
- pGro: levels 0-1
- Gro: levels 0-1
- wg: levels 0-1. ﻿Li, X,, and Nol], M. (2993). Role of the goosebezry gene in Drosw~hila ernbryos: Maintenance of wiug/es's expression by a wingles.~-gooseb¢r±y autoregulatory loop. EMBO [ 12, 4499-- 4509.
- en: levels 0-1
- hh: levels 0-1. Hh plays role in delimination of row 6 NBs.()
- gsb: levels 0-1. ﻿Although Ptc represses gsbexpression in row 4 cells, this regulatory interaction is absent in row 5 cells and both genes are expressed (Bhat,1999)  ﻿hat NB 7-3 formation, as opposed to formation of NB 6-4, requires the absence of Gsb, which is inhibited by Nkd function.  ﻿Embryos lacking gooseberry func- tion have a transformation of row 5 into row 3 neuroec- toderm and neuroblast identity, whereas misexpression of gooseberry results in the converse row 3 to row 5 transformation (Zhang et al. 1994; Skeath et al. 1995).  ﻿wg is known to depend on prd in the odd-numhered stripes, whereas it dep
- vnd: levels 0-1. ﻿﻿vnd begins to exert its influence on Nb specification as early as the proneural cluster ﻿stage as, in addition to activation of AS-C (Skeath et al. 1994), it also controls activation of two other genes, hkb and svp, in the proneural clusters. In   We find that in vnd embryos, intermediate column markers are ectopically expressed in the ventral column. Ind is detected in both ventral and intermediate column neuroectoderm (Fig. 3B; Table 1) and neuroblasts (Fig. 3E; Table 1), although because some ventral neuroblasts do not form in vnd embryos, the intermediate column neu- roblasts often shift
- ind: levels 0-1
- msh: levels 0-1. ﻿where the msh domain is patterned due to repression of dpp  Transient: The initial msh expression in the dorsal neuroectoderm was transient and largely disappeared by late stage 9  ﻿Strong repression of ind in dorsal neuro- ectodermal cells near the epidermal source of Dpp relieves Ind-dependent repression ofmsh in adorsal-most stripe ofneuroectodermal cells. Con- sistent with these genetic findings, biochemical studies have identified SEs mediating BMP re- pression in cis-regulatory modules (CRMs) of the msh versus ind genes. Mad/Med/Shn complexes bind with higher affinity to an SE site in t
- svp: levels 0-1. ﻿vnd controls activation of two other genes, hkb and svp, in the proneural clusters doi:10.1101/gad.12.22.3613Genes & Dev. 1998. 12: 3613-3624Cold Spring Harbor Laboratory Press ﻿normal svp expression is lack- ing in the mutant in the ventral proneural cluster c5-2 (A,B), also lacking is a svp- expressing Nb 5-2 (C,D); at stage 10, all the svp-expressing ventral Nbs 4-1, 5-2, and 7-1 are missing (E,F).
- ac: levels 0-1. ﻿﻿﻿Achaete (Ac) is repressed in the neurecto- derm and neuroblasts by Ind. We find that the ac protein is first expressed in a segmentally repeating pattern of clusters of 5-7 ectodermal cells arranged in columns along the ventral neuroectoderm. Even though 5-7 cells initially express ac protein only one, the NB, retains ac protein expression, while the other cells rapidly lose ac protein expression.    Genetic interaction and molecular experiments indicate that Dichaete and Ind phys- ically interact and bind to the ac enhancer to repress ac ex- pression in the intermediate column (Zhao and Sk
- hkb: levels 0-1. vnd controls activation of two other genes, hkb and svp, in the proneural clusters  ﻿The hkb gene is expressed in eight NBs from rows 1, 2, 4, 5, and 7, and earlier in the corresponding neuroectodermal cells (McDonald and Doe 1997); Hkb, a TF, is required for a variety ofdifferentiated neuronal properties, including axon guidance and neurotransmitter synthesis.   ﻿Both Wg and Hh activate hkb expression in the neuroectoderm and NBs, and multiple re- pressors act to restrict its expression. En is expressed in neuro- ectodermal rows 6/7 and partially represses hkb expression in those rows; Gsb is
- NB5_6: levels 0-1
- NB5_3: levels 0-1. ﻿Loss of ind function results in loss of intermediate-column neuroblasts and intermediate-column-derived neurons
- NB5_2: levels 0-1
- NB7_4: levels 0-1. Beginning at stage 10, msh expression was re-initiated in many dorsal S3-S5 NBs and their putative neuroectodermal proneural clusters
- NB7_1: levels 0-1. ﻿Targeted ectopic expression of Vnd promotes ventral-like fates in intermediate and dorsal Nbs and in their progeny

Logical rules
- Patched: level 1 if not Hh; otherwise 0
   inputs: Hh (inhibits)
   PMID 12192414
- Smo: level 1 if not Ptc; otherwise 0
   inputs: Patched (inhibits)
- Pka: level 1 if not Smo; otherwise 0
   inputs: Smo (inhibits)
- Ci (Ci_act): level 1 if Smo and not en; otherwise 0
   inputs: Smo (activates), en (inhibits)
   PMID 8985186, PMID 9435291
- Ci (Ci_rep): level 1 if Pka and not en; otherwise 0
   inputs: en (inhibits), Pka (activates)
   PMID 8985186, PMID 9435291
- Fz: level 1 if Wg; otherwise 0
   inputs: Wg (activates)
- Arm: level 1 if Fz; otherwise 0
   inputs: Fz (activates)
- Pan: level 1 if Arm; otherwise 0
   inputs: Arm (activates)
- Rolled or MAPK, dpERK: level 1 if Egfr; otherwise 0
   inputs: Epidermal growth factor receptor (activates)
   PMID 16600911
- Pointed: level 1 if Rl; otherwise 0
   inputs: Rolled or MAPK, dpERK (activates)
- pGro: level 1 if Rl or pGro; otherwise 0
   inputs: pGro (activates), Rolled or MAPK, dpERK (activates)
- Gro: level 1 if not pGro; otherwise 0
   inputs: pGro (inhibits)
- wg: level 1 if (Ci_act and not Ci_rep) or (Ci_act and not Ci_rep and gsb); otherwise 0
   inputs: Ci (Ci_rep) (inhibits), Ci (Ci_act) (activates), gsb (activates)
- en: level 1 if Pan; otherwise 0
   inputs: Pan (activates)
- hh: level 1 if en and not Ci_rep; otherwise 0
   inputs: Ci (Ci_rep) (inhibits), en (activates)
- gsb: level 1 if wg or not Ptc; otherwise 0
   inputs: wg (activates), Patched (inhibits)
- vnd: level 1 if Pnt and not ind; otherwise 0
   inputs: ind (inhibits), Pointed (activates)
- ind: level 1 if not vnd and not Gro; otherwise 0
   inputs: vnd (inhibits), Gro (inhibits)
- msh: level 1 if not vnd and not ind; otherwise 0
   inputs: ind (inhibits), vnd (inhibits)
- svp: level 1 if vnd; otherwise 0
   inputs: vnd (activates)
- ac: level 1 if not ind and vnd; otherwise 0
   inputs: ind (inhibits), vnd (activates)
- hkb: level 1 if not gsb and not en and vnd; otherwise 0
   inputs: vnd (activates), en (inhibits), gsb (inhibits)
- NB5_6: level 1 if wg and gsb; otherwise 0
   inputs: wg (activates), gsb (activates)
- NB5_3: level 1 if wg and ind and gsb; otherwise 0
   inputs: wg (activates), ind (activates), gsb (activates)
- NB5_2: level 1 if wg and vnd and gsb and svp; otherwise 0
   inputs: wg (activates), vnd (activates), svp (activates), gsb (activates)
- NB7_4: level 1 if en and ac; otherwise 0
   inputs: en (activates), ac (activates)
- NB7_1: level 1 if en and vnd and gsb and ac; otherwise 0
   inputs: vnd (activates), en (activates), ac (activates), gsb (activates)

This is markers (GINsim logical model, repository ozlembahar/devo-logic).